3-aminopropyl(methyl)phosphinic acid
Danio rerio, Comparative Toxicogenomics Database, MeSH C068457

Effects on cell and tissue processes:
- 3-aminopropyl(methyl)phosphinic acid results in decreased chemosensory behavior (PMID 29499247)
- 3-aminopropyl(methyl)phosphinic acid results in decreased positive regulation of locomotion involved in locomotory behavior (PMID 29499247)
